Reaction: meropenem (MNXM61465) + H2O (WATER) = Substituted beta-amino acid (MNXM740674)
Not balanced or not checked.

The same reaction in each source database:
- SABIO-RK: H2O + Meropenem = Substituted beta-amino acid

Names: beta-lactamase
EC numbers: 3.5.2.6 (beta-lactamase)
Source identifiers: SABIO-RK 6525
MetaNetX MNXR132774
